# Cogwheel Rigidity
Organism: Homo sapiens
Source: DisGeNet, disease

Members (5):
CYP2D6, GCH1, NPY, NTS, PDE8B